Pathway figure: Functions and mechanisms of lncRNAs in endoderm differentiation
Paper: Long noncoding RNA as an emerging regulator of endoderm differentiation: progress and perspectives. Jie Yang, et al. Cell Regen. 2025 Dec;14(NA). PMC11937447, F2
Possible Homo sapiens genes, matched automatically to the figure's text: LINC00458, CTCF, EVX1-AS, EVX1, FOXA2, GATA6, SOX17, GSC, NANOG, HNRNPU, EN2, EN1, HOXA1, CAT, FZD5, IGF2BP2

Caption: The functions and mechanisms of lncRNAs in endoderm differentiation. A. The overlapped lncRNAs: Evxas1 is transcribed and binds locally to chromatin, facilitating the recruitment of the transcriptional coactivator Mediator, CTCF, and transcription factors (TFs), and thus establishing an open chromatin configuration. The local chromatin changes enhance the interaction between the Evx1 promoter and its enhancer, activating Evx1 transcription and orchestrating the regulation of endoderm differentiation. B. GATA6-AS1 interacts with SMAD2/3 and facilitates their recruitment to the GATA6 promoter, activating GATA6 transcription and promoting endoderm differentiation. C. FOXD3-AS1 functions in the cytoplasm by interacting with β-TrCP, thereby blocking its interaction with Axin/GSK, which phosphorylates β-catenin and leads to β-catenin degradation. As a result, unphosphorylated β-catenin translocates into the nucleus, regulating the expression of essential pluripotency genes such as OCT4 and NANOG, but with no effect on the expression of proximal gene FOXD3. D. The proximal lncRNAs: DEANR1 interacts with SMAD2/3 and facilitates their recruitment to the FOXA2 promoter, potentially through chromatin looping. In conjunction with other transcriptional machinery components, it promotes FOXA2 transcription in endoderm differentiation. E. SMAD3 binds to the proximal enhancer during endoderm differentiation, activating DIGIT transcription. DIGIT interacts with BRD3, promoting the formation of phase-separated BRD3 condensates. Simultaneously, DIGIT recruits BRD3- DIGIT condensates to H3K18ac regions, inducing the expression of crucial endoderm genes. F. Halr1 is induced by RA signaling and functions as a scaffold, facilitating the interaction between Hoxa1 chromatin and enhancer En3, thereby maintaining the overall chromatin structure of the Hoxa cluster. Additionally, Halr1 suppresses Hoxa1 expression as a brake by blocking its chromatin from interacting with enhancers En1, En2, and mini-enhancers. On the other hand, Halr1 can interact with PURB to repress Hoxa1 expression in cis. G. The desert lncRNAs: LINC00458 is upregulated upon soft substrate and interacts with SMAD2/3, facilitating endoderm gene expression by unclear mechanism. H. The lncRNA T-REX17 is activated by SOX17 and interacts with HNRNPU. However, its regulatory mechanism in endoderm differentiation remains unknown. I. The desert lncRNA HIDEN interacts with IGF2BP1 to regulate the stability of FZD5 mRNA, thereby activating the WNT signaling pathway, which plays a critical role in endoderm differentiation
